Caption: Schematic representation of the transcriptional and post-transcriptional regulation of the AAA biosynthesis and import pathways in E. coli. Transcriptional regulation by TyrR and TrpR and post-transcriptional regulation by GcvB are shown next to the corresponding enzymes. ▼: direct downregulation, ▽: indirect downregulation via upstream gene regulation, ▲: direct upregulation
Paper: Post-transcriptional regulation of aromatic amino acid metabolism by GcvB small RNA in Escherichia coli. Takeshi Kanda, et al. Microbiol Spectr. 2025 Mar;13(3). PMC11878033, F7
Pathway figure: Transcriptional and post-transcriptional regulation of the AAA biosynthesis and import pathways in E
